Pathway: (R)-mevalonate biosynthesis
Organism: Pyrobaculum calidifontis (strain DSM 21063 / JCM 11548 / VA1)

Class: Metabolic intermediate biosynthesis

Sub-pathway: (R)-mevalonate from acetyl-CoA
Step 2 of 3: Hydroxymethylglutaryl-CoA synthase, gene Pcal_1082, UniProt A3MV40, EC 2.3.3.10
  acetoacetyl-CoA + acetyl-CoA + H2O => (3S)-3-hydroxy-3-methylglutaryl-CoA + CoA + H(+) [RHEA:10188]
  Function: Catalyzes the condensation of acetyl-CoA with acetoacetyl-CoA to form 3-hydroxy-3-methylglutaryl-CoA (HMG-CoA). Functions in the mevalonate (MVA) pathway leading to isopentenyl diphosphate (IPP), a key precursor for the biosynthesis of isoprenoid compounds that are building blocks of archaeal membrane lipids.
  Evidence for the pathway: by sequence model
